trehalose degradation VI (periplasmic) (PWY0-1466)

Organism: Pseudomonas aeruginosa PAO1
Source: PAMDB

Proteins:
Periplasmic trehalase (treA, PA2416)

Metabolites:
H2O; alpha,alpha-trehalose; beta-D-glucose; alpha-D-glucose